Data on one enzyme class from the literature (BRENDA) (part 4 of 5)
Natural substrates and products in Mus musculus: ATP + H2O + Cu2+/in -> ADP + phosphate + Cu2+/out [Quian 1998, Linz 2008, Llanos 2008, Schlief 2006, La Fontaine 2010, White 2009, Ibricevic 2010]; ATP + H2O + Cu2+/in -> ADP + phosphate + Cu2+/out (vascular Menkes ATPase plays an essential role in full activity of superoxide dismutase SOD3 through transporting copper to SOD3 in the trans-Golgi network, thereby regulating superoxide anion levels in the vasculature) [Qin 2006]; ATP + H2O + Cu2+/in -> ADP + phosphate + Cu2+/out (because the Wilson protein delivers copper to the ferroxidase ceruloplasminm in the liver, it is likely that the Wilson and/or Menkes proteins provide copper to cerulopliasmin made in the retinal pigment epithelium) [Krajacic 2006]; ATP + H2O + Cu+/in -> ADP + phosphate + Cu+/out [Miyayama 2010]
Substrates and products in Mus musculus: ATP + H2O + Cu2+/in -> ADP + phosphate + Cu2+/out [Takeda 1999, Krajacic 2006]; ATP + H2O + Cu2+/in -> ADP + phosphate + Cu2+/out (age-dependent expression studies in kidney, role for ATP7A in renal response to changes in copper load) [Linz 2008]; ATP + H2O + Cu2+/in -> ADP + phosphate + Cu2+/out (role for ATP7B in regulation of renal copper shown) [Linz 2008]; ATP + H2O + Cu2+/in -> ADP + phosphate + Cu2+/out (role of ATP7A in delivery of copper to milk using transgenic mice that over-express human ATP7A) [Llanos 2008]; ATP + H2O + Cu2+/in -> ADP + phosphate + Cu2+/out (role of ATP7A in protective effect of copper in neuronal cells) [Schlief 2006]; ATP + H2O + cisplatin/in -> ADP + phosphate + cisplatin/out [Miyayama 2010]
Metals and ions in Mus musculus: Iron (used instead of copper also stimulates ATPase and phosphorylation) [Takeda 1999]; KCl (ATPase activity increases with increasing salt concentration) [Takeda 1999]; NaCl (ATPase activity increases with increasing salt concentration) [Takeda 1999]; NaSCN (activates) [Takeda 1999]; Mg2+ (required) [White 2009, Ibricevic 2010]
Activators (+) in Mus musculus: dithioerythritol (GSH, dithiothreitol or dithioerythritol are required for activity) [Takeda 1999]; dithiothreitol (GSH, dithiothreitol or dithioerythritol are required for activity) [Takeda 1999]; GSH (GSH, dithiothreitol or dithioerythritol are required for activity) [Takeda 1999]
Inhibitors (-) in Mus musculus: NaBr (240 mM, reduces activity) [Takeda 1999]; NaNO3 (240 mM, reduces activity) [Takeda 1999]; PCMB [Takeda 1999]; vanadate [Takeda 1999]; ebselen [White 2009]
Specific activity in Mus musculus: ATP7A xpressed to a variable degree throughout the kidney, age-dependent intracellular localization, copper elevation results in the in vivo redistribution of ATP7A from intracellular compartments toward the basolateral membrane, ATP7A plays a major role in exporting copper via basolateral membranes and protects renal tissue against copper overload [Linz 2008]; renal copper homeostasis requires functional ATP7B, coexpression with ATP7A, kidneys of ATP7b(-/-) mice reveals metabolic alterations manifested by the appearance of highly fluorescent deposits, lack of notable copper accumulation in the Atp7b(-/-) kidney due to compensatory export of copper by ATP7A [Linz 2008]; copper concentration in the mammary gland reduced in transgenic mice, immunofluorescence analysis of mammary gland tissue, tissue copper concentration, mRNA levels of endogenous ATP7A and ATP7B and of ATP7B protein unaltered in mammary gland of transgenic mice, ATP7A plays a role in removing excess copper from mammary epithelial cells rather than supplying copper to milk [Llanos 2008]; mRNA levels of endogenous ATP7B and of ATP7B protein unaltered in mammary gland of transgenic mice [Llanos 2008]; connection between copper homeostasis and NMDA receptor activity, ATP7A required for copper-dependent effects [Schlief 2006]
Function in Mus musculus: physiological function (ATP7A and ATP7B are two key proteins that regulate the Cu status of the body. They transport Cu across cellular membranes for biosynthetic and protective functions, enabling Cu to fulfill its role as a catalytic and structural cofactor for many essential enzymes, and to prevent a toxic build-up of Cu inside cells. A variety of regulatory mechanisms operate at transcriptional and post-translational levels to ensure adequate Cu supplies for both physiological and pathophysiological processes. In the cerebellum, Atp7a may have a homeostatic role maintaining intracellular Cu levels, while Atp7b has a biosynthetic role delivering Cu to enzymes such as ceruloplasmin. In retinal pigment epithelium ATP7A and ATP7B may control Cu transport to the outer retina, as well as Cu delivery to tyrosinase for melanogenesis within the retinal pigment epithelium, and to ceruloplasmin and hephaestin to maintain iron homeostasis) [La Fontaine 2010]; Escherichia coli survival is dependent on ATP7A expression in murine RAW-264.7 macrophages. Baterial survival is significantly increased in ATP7A-depleted cells compared with control cells, and copper pretreatment of ATP7A-depleted cells restores bactericidal activity to control levels, overview. Copper enhances the bactericidal activity of macrophages [White 2009]; physiological function (ATP7A-dependent copper transport is required for bactericidal activity of RAW-264.7 macrophages) [White 2009]; physiological function (expression of the copper transporter ATP7B in ciliated airway cells is required for detoxification of the methylated caffeine silver acetate compound, SCC1, in the airway epithelium. The cytotoxicity of SCC1-treated airway epithelial cell cultures derived from either wild type or ATP7B null mice littermates is compared, loss of total cells and ciliated cells is significantly greater in ATP7B-/- than in wild type airway epithelial cell) [Ibricevic 2010]
Expression in Mus musculus: down-regulated (COMM-domain-containing 1 knockdown reduces the expression of Atp7b, and abolishes the relocation of Atp7b back from the periphery to the trans-Golgi network membrane) [Miyayama 2010]
Localisation in Mus musculus: microsome [Takeda 1999]; Golgi trans face (Menkes ATPase colocalizes with superoxide dismutase SOD3 in the trans-Golgi network of the secretory pathway) [Qin 2006]; Golgi trans face [Niciu 2006]; membrane (2 week old mice, vicinity of the basolateral membrane) [Linz 2008]; microsome (20 week old mice, predominantly in intracellular vesicles) [Linz 2008]; membrane (basolateral membrane of mammary epithelial cells in lactating mice) [Llanos 2008]; membrane [Schlief 2006, Ibricevic 2010]; Golgi membrane (perinuclear location of ATP7A. IFN-gamma activation of macrophages is associated with partial redistribution of ATP7A to the phagolysosomal compartment, IFN-gamma triggers the trafficking of ATP7A) [White 2009]; IFN-gamma and lipopolysaccharides stimulate copper-dependent ATP7A trafficking to post-Golgi vesicles that overlap with the phagosome, overview [White 2009]; cytoplasmic vesicle (COMM-domain-containing 1 maintains the amount of Atp7b and facilitates recruitment of the enzyme from cytoplasmic vesicles to the trans-Golgi network membrane) [Miyayama 2010]; Golgi apparatus (COMM-domain-containing 1 maintains the amount of Atp7b and facilitates recruitment of the enzyme from cytoplasmic vesicles to the trans-Golgi network membrane) [Miyayama 2010]
Source tissue in Mus musculus: liver [Takeda 1999]; cerebrovascular endothelial cell [Quian 1998]; aorta [Qin 2006]; fibroblast [Qin 2006]; vascular endothelial cell [Qin 2006]; vascular smooth muscle cell [Qin 2006]; retina [Krajacic 2006]; retinal pigment epithelium [Krajacic 2006]; astrocyte [Niciu 2006]; brain (ATP7A expression is most abundant in the early postnatal period, reaching peak levels at P4 in neocortex and cerebellum. In the developing and adult brain, ATP7A levels are greatest in the choroid plexus/ependymal cells of the lateral and third ventricles. ATP7A expression decreases in most neuronal subpopulations from birth to adulthood. ATP7A expression increases in CA2 hippocampal pyramidal and cerebellar Purkinje neurons) [Niciu 2006]; cerebellum (ATP7A expression is most abundant in the early postnatal period, reaching peak levels at P4 in neocortex and cerebellum) [Niciu 2006]; endothelial cell [Niciu 2006]; microglia [Niciu 2006]; neocortex (ATP7A expression is most abundant in the early postnatal period, reaching peak levels at P4 in neocortex and cerebellum) [Niciu 2006]; oligodendrocyte [Niciu 2006]; optic nerve (presence of ATP7A in the axons of postnatal, but not adult, optic nerve) [Niciu 2006]; tanycyte [Niciu 2006]; kidney (basolateral membrane, intracellular vesicles) [Linz 2008]; mammary epithelium (ATP7A expressed in) [Llanos 2008]; mammary gland (ATP7A protein 10fold to 20fold higher in transgenic than in control mice) [Llanos 2008]; mammary gland (transgenic mice) [Llanos 2008]; hippocampus [Schlief 2006]; cerebellum (ATP7A and ATP7B) [La Fontaine 2010]; retinal pigment epithelium (both Cu-ATPases ATP7A and ATP7B are expressed within retinal pigment epithelium) [La Fontaine 2010]; macrophage [White 2009]; RAW-264.7 cell [White 2009]; brain (expression of ATP7A, not of ATP7B) [Ibricevic 2010]; epithelial cell (airway, cell type-specific expression of ATP7A and ATP7B in airway epithelial cells) [Ibricevic 2010]; HEPA 1-6 cell [Miyayama 2010]
Variants in Mus musculus: ATP7A silencing by stable transfection of RAW-264.7 cells with ATP7A RNAi [White 2009]
pH optimum in Mus musculus: 5 [Takeda 1999]
Cloning in Mus musculus: expressed in Escherichia coli [Linz 2008]; expressed in Hepa 1-6 cells [Miyayama 2010]
Application in Mus musculus: medicine (studies on diseases of copper deficiency or excess) [Linz 2008]; medicine (studies on pathogenesis and treatment of Menkes disease) [Schlief 2006]
Natural substrates and products in Arabidopsis thaliana: ATP + H2O + Cu2+/in -> ADP + phosphate + Cu2+/out [Kobayashi 2008]; the variation in Cu tolerance of Arabidopsis is regulated by the functional integrity of the Cu-translocating ATPase, HMA5, and in particular the amino acid sequence in several strictly conserved motifs, molecular mechanism of Cu tolerance, overview [Kobayashi 2008]
Substrates and products in Arabidopsis thaliana: ATP + H2O + Cu2+/in <=> ADP + phosphate + Cu2+/out [Shikanai 2003]; ATP + H2O + Cu+/in -> ADP + phosphate + Cu+/out [Catty 2011]
Cofactors in Arabidopsis thaliana: ATP [Kobayashi 2008]
Metals and ions in Arabidopsis thaliana: Ag+ (the enzyme is activated by silver ions with an apparent affinity in the micromolar range (40% activation at 0.005 mM compared to Cu+)) [Catty 2011]; Cu+ (the enzyme is preferentially activated by monovalent copper ions with an apparent affinity in the micromolar range (100% activation at 0.005 mM)) [Catty 2011]
Function in Arabidopsis thaliana: malfunction (ran1 mutants display ethylene-like responses to the ethylene antagonist trans-cyclooctene and have altered copper homeostasis) [Binder 2010]; physiological function (copper transporter RAN1 is essential for biogenesis of ethylene receptors in Arabidopsis. The enzyme also delivers silver ions to the ethylene receptors) [Binder 2010]; physiological function (PAA1 is a high affinity Cu(I) transporter of the chloroplast envelope. The sensitivity to copper and silver correlates with the presence of a functional enzyme) [Catty 2011]; physiological function (plastid copper levels control PAA2 stability. Plastocyanin, which is the target of PAA2 mediated copper delivery in thylakoids, is a major determinant of this regulatory mechanism) [Tapken 2012]
Expression in Arabidopsis thaliana: down-regulated (isoform PAA2 protein abundance decreases significantly and specifically when Cu in the media is increased. Copper addition does not affect PAA2 transcript levels, but stability of the PAA2 protein is decreased in plants grown with elevated copper levels) [Tapken 2012]; PAA2 protein abundance is significantly increased in paa1 mutants, in which the copper content in the chloroplast is half of that of the wild-type, due to impaired copper import into the organelle. In a pc2 insertion mutant, which has strongly reduced plastocyanin expression, the PAA2 protein levels are low regardless of copper addition to the growth media [Tapken 2012]
Localisation in Arabidopsis thaliana: thylakoid [Shikanai 2003]; chloroplast (PAA1 functions in copper transport over the envelope membrame, required for copper delivery to plastocyanin) [Abdel-Ghany 2005]; chloroplast (PAA2 functions in copper transport over the thylakoid membrame, required for copper delivery to plastocyanin) [Abdel-Ghany 2005]; chloroplast envelope (inner membrane of the chloroplast envelope) [Catty 2011]; chloroplast [Tapken 2012]
Source tissue in Arabidopsis thaliana: seedling [Binder 2010]
Post-translational modification in Arabidopsis thaliana: phosphoprotein (PAA1 is phosphorylated from ATP in the presence of monovalent metals (only CuCl2 and AgNO3). The presence of EGTA does not affect the phosphorylation levels) [Catty 2011]
Variants in Arabidopsis thaliana: complementation assays of the ccc2 mutant of yeast using chimeric HMA5 proteins, a dysfunctional HMA5 allele is identified in Chisdra-2, which shows Cu sensitivity and low capacity of Cu translocation from roots to shoots, a unique amino acid substitution of Chisdra-2 occurs in another strictly conserved domain, CPC(x)6P, where the latter proline is replaced with leucine. The homozygous HMA5-KO line SALK_040252, carrying a T-DNA insertion at the first intron, shows hypersensitivity to Cu while showing similar growth to the wild type Col-0 in control solution [Kobayashi 2008]; N923T (mutation in the Cvi allele in the tightly conserved domain N(x)6YN(x)4P, is a cause of dysfunction of the Cvi HMA5 allele) [Kobayashi 2008]; D598A (inactive) [Catty 2011]
Cloning in Arabidopsis thaliana: genetic architecture of Cu tolerance, overview [Kobayashi 2008]; expressed in Saccharomyces cerevisiae copper-transporting ATPase Ccc2-deficient cells [Binder 2010]; expressed in Lactococcus lactis [Catty 2011]
Natural substrates and products in Rattus norvegicus: ATP + H2O + Cu2+/in -> ADP + phosphate + Cu2+/out (in normal conditions ATP7B regulates Cu homeostasis and biosynthesis of holo cuproenzymes and cuproenzyme-related neurotransmission in the brain regions. Neurotoxicity due to abnormal copper accumulation or irregular regulation of cuproenzymes in the critical brain regions by mutation of the ATP7B gene leads to neurological dysfunctions of Wilson disease) [Saito 1999]; ATP + H2O + Cu2+/in -> ADP + phosphate + Cu2+/out [Schlief 2006, Collins 2009]
Substrates and products in Rattus norvegicus: ATP + H2O + Cu2+/in -> ADP + phosphate + Cu2+/out [Saito 1999]; ATP + H2O + Cu2+/in -> ADP + phosphate + Cu2+/out (role of ATP7A in protective effect of copper in neuronal cells analyzed) [Schlief 2006]
Metals and ions in Rattus norvegicus: Cu+ (the metal-dependent conformational changes observed in the N-terminal region of the ATPase may not require the presence of the CXXC motif on every domain, as long as the domain has the proper shape, which is an heavy metal-associated-domain-like fold, and as long as some of them contain the CXXC metal binding site. At a certain point during the cooperative binding of Cu(I), protein/protein interactions among the heavy metal-associated -domains begin to dominate the conformational changes in rat ATP7B, while metal binding to the heavy metal-associated -domains makes a smaller contribution) [Tsay 2004]; Mg2+ (required) [Collins 2009]
Specific activity in Rattus norvegicus: connection between copper homeostasis and NMDA receptor activity, ATP7A required for copper-dependent effects [Schlief 2006]
Function in Rattus norvegicus: metabolism (gene regulation of ATP7A by iron deprivation) [Collins 2009]; mutation of ATP7A is involved in Menkes disease, a severe infantile-onset neurodegenerative disorder [Collins 2009]
Expression in Rattus norvegicus: up-regulated (iron deprivation induces all three splicing variants 5-7fold) [Collins 2009]
Localisation in Rattus norvegicus: Golgi trans face [DAmico 2005]; membrane [Schlief 2006]; cytosol (97 kDa variant) [Collins 2009]; immunohistochemic localization analysis, overview [Collins 2009]; nucleus (64 kDa variant) [Collins 2009]; plasma membrane (97 kDa variant) [Collins 2009]; trans-Golgi network [Collins 2009]; trans-Golgi network (polarized sorting of the Cu2+ transporter ATP7B to the somatodendritic domain of rat hippocampal neurons is mediated by recognition of dileucine-based signals in the cytosolic domains of the proteins by the sigma1 subunit of the clathrin adaptor AP-1. Under basal Cu2+ conditions, ATP7B is localized to the trans-Golgi network and the plasma membrane of the soma and dendrites but not the axon. Mutation of a dileucine-based signal in ATP7B or overexpression of a dominant-negative sigma1 mutant results in nonpolarized distribution of ATP7B between the somatodendritic and axonal domains. Addition of high Cu2+ concentrations causes loss of trans-Golgi network localization and somatodendritic polarity of ATP7B) [Jain 2015]
Source tissue in Rattus norvegicus: brain (intensely detected in neuronal cells of the hippocampal formation, olfactory bulbs, cerebellum, cerebral cortex and nuclei in the brainstem) [Saito 1999]; parotid acinar cell (Menkes protein could be involved in copper secretion from acinar cells into saliva) [DAmico 2005]; hippocampus (primary hippocampal neurons) [Schlief 2006]; IEC-6 cell [Collins 2009]; intestinal epithelium [Collins 2009]; intestine [Collins 2009]; neuron (polarized sorting of the Cu2+ transporter ATP7B to the somatodendritic domain of rat hippocampal neurons is mediated by recognition of dileucine-based signals in the cytosolic domains of the proteins by the sigma1 subunit of the clathrin adaptor AP-1. Under basal Cu2+ conditions, ATP7B is localized to the trans-Golgi network and the plasma membrane of the soma and dendrites but not the axon. Mutation of a dileucine-based signal in ATP7B or overexpression of a dominant-negative sigma1 mutant results in nonpolarized distribution of ATP7B between the somatodendritic and axonal domains. Addition of high Cu2+ concentrations causes loss of trans-Golgi network localization and somatodendritic polarity of ATP7B) [Jain 2015]
Subunits in Rattus norvegicus: x * 97000, splicing variant in cytosol and plasma membrane, SDS-PAGE, x * 64000, splicing variant in nucleus, SDS-PAGE [Collins 2009]
Molecular weight in Rattus norvegicus: 64000 Da (x * 97000, splicing variant in cytosol and plasma membrane, SDS-PAGE, x * 64000, splicing variant in nucleus, SDS-PAGE) [Collins 2009]; 97000 Da (x * 97000, splicing variant in cytosol and plasma membrane, SDS-PAGE, x * 64000, splicing variant in nucleus, SDS-PAGE) [Collins 2009]
Cloning in Rattus norvegicus: cloning of the DNA segment coding for the N-terminal copper-binding region into a GST pGEX-6P-2 vector [Tsay 2004]; gene ATP7A, genetic mapping and expression analysis of splicing variants, overview [Collins 2009]
Application in Rattus norvegicus: medicine (studies on pathogenesis and treatment of Menkes disease) [Schlief 2006]
Natural substrates and products in Saccharomyces cerevisiae: ATP + H2O + Cu2+/in -> ADP + phosphate + Cu2+/out [Veldhuis 2009a, Luoma 2010]; ATP + H2O + Cu2+/in -> ADP + phosphate + Cu2+/out (the Ccc2 N-terminus encloses two copper-binding domains, M1 and M2, in vivo Atx1-M1 or Atx1-M2 interactions activate Ccc2. Dual role for the Ccc2 N-terminus, namely to receive copper from Atx1 and to convey copper to another domain of Ccc2, overview) [Morin 2009]; enzymatic cycle of Ccc2: the ATPase binds Cu(I) at its transport site, a step which induces a conformational change and phosphorylation from ATP. The energy is used to open the transport site on the other side of the membrane and to release Cu(I) into the TGN lumen, the aspartyl-phosphate bound is hydrolyzed [Morin 2009]
Substrates and products in Saccharomyces cerevisiae: ATP + H2O + Cu2+/in -> ADP + phosphate + Cu2+/out (Ccc2 N-terminal phosphorylation may be coupled to the ATPase domain catalytic cycle) [Veldhuis 2009a]; ATP + H2O + Cu2+/in -> ADP + phosphate + Cu2+/out [Valverde 2011]
Cofactors in Saccharomyces cerevisiae: ATP [Veldhuis 2009a]
Metals and ions in Saccharomyces cerevisiae: Mg2+ (required) [Morin 2009]; Mg2+ [Luoma 2010]
Activators (+) in Saccharomyces cerevisiae: Atx1 (the metallo-chaperone Atx1 interacts with the N-terminus of Ccc2 essentially required for the copper delivery to the trans-Golgi network. Atx1 does not activate the Ccc2-derived ATPase lacking its N-terminus) [Morin 2009]
Function in Saccharomyces cerevisiae: metabolism (copper delivery to the secretory pathway in yeast, and enzymatic cycle of Ccc2, modelling, overview) [Morin 2009]; physiological function (copper delivery to the trans-Golgi network involves interactions between the metallo-chaperone Atx1 and the N-terminus of Ccc2, the P-type ATPase responsible for copper transport across trans-Golgi network membranes. Disruption of the Atx1-Ccc2 route leads to cell growth arrest in a copper-and-iron-limited medium, Atx1-Ccc2 and intra-Ccc2 domain-domain interactions, overview) [Morin 2009]; physiological function (the enzyme pumps copper from the cytosol to the Golgi lumen) [Valverde 2011]
Localisation in Saccharomyces cerevisiae: membrane [Veldhuis 2009a]; mechanisms for copper-ATPase trafficking, detailed overview [Veldhuis 2009a]; Golgi membrane (of the trans-Golgi network) [Morin 2009]; Golgi apparatus [Valverde 2011]
Post-translational modification in Saccharomyces cerevisiae: phosphoprotein (Ccc2 N-terminal phosphorylation may be coupled to the ATPase domain catalytic cycle. Protein kinase A phosphorylation site at Ser258 is located between MBD6 and the first transmembrane domain, Cu is predicted to promote Ser258 phosphorylation by increasing solvent accessibility of the region as a consequence of Cu-MBD interactions) [Veldhuis 2009a]; phosphoprotein (the enzyme undergoes auto-phosphorylation on Asp627) [Valverde 2011]
Variants in Saccharomyces cerevisiae: construction of the DELTAMBDCcc2 mutant lacking the N-terminus. In vivo Atx1-M1 or Atx1-M2 interactions activate Ccc2, however, M1 or M2, expressed in place of the metallo-chaperone Atx1, are not as efficient as Atx1 in delivering copper to the Ccc2 N-terminus. But when the Ccc2 N-terminus is truncated in mutant DELTAMBDCcc2, these independent metal-binding domains behave like functional metallo-chaperones in delivering copper to another copper-binding site in Ccc2. Both M1 and M2, when expressed as independent cytosolic proteins, are able to bind copper in the cytosol and transfer this metal to a copper-binding site in Ccc2, out of the N-terminus [Morin 2009]; yeast deficient in Ccc2 function cannot survive when iron is limiting, functional complementation by expression of wild-type human ATP7B [Luoma 2010]; S258A (the mutation abrogates all cAMP-dependent protein kinase-mediated phosphorylations of the enzyme (with an 8fold decrease in the burst of initial phosphorylation)) [Valverde 2011]; S258A/S971A (the mutations lead to an increase in its cAMP-dependent protein kinase-mediated global regulatory phosphorylation) [Valverde 2011]; S258D (the phosphomimetic mutant exhibits extremely slow phosphorylation) [Valverde 2011]; S971A (the mutation leads to a 100% increase in its cAMP-dependent protein kinase-mediated global regulatory phosphorylation) [Valverde 2011]
Subunits in Saccharomyces cerevisiae: x * 110000, SDS-PAGE [Valverde 2011]
Molecular weight in Saccharomyces cerevisiae: 110000 Da (x * 110000, SDS-PAGE) [Valverde 2011]
Cloning in Saccharomyces cerevisiae: co-expression of Atx1 and Ccc2 mutants in an atx1Dccc2D yeast strain [Morin 2009]; expressed in Sf9 insect cells [Valverde 2011]

Enzyme: EC 7.2.2.9: P-type Cu2+ transporter.
Protein in Mus musculus: studied in [Takeda 1999, Quian 1998, Qin 2006]; Atp7a (Q64430) [Krajacic 2006, Niciu 2006]; Atp7a (Q64430), Atp7b (Q64446) (Atp7b (Q64446): ATP7B; 2 weeks old and 20 weeks old, wild-type and deficient in copper-transporting ATPase ATP7B (-/-)) [Linz 2008]; Atp7a (Q64430), Atp7b (Q64446) (Atp7a (Q64430): ATP7A) [Llanos 2008]; Atp7a (Q64430) (transgenic mouse model of Menkes disease) [Schlief 2006]; genes ATP7A and ATP7B [La Fontaine 2010]; gene ATP7A [White 2009]; C57B6/J mice [Ibricevic 2010]; Atp7b (Q64446) [Miyayama 2010]
Names used in Mus musculus: Menkes ATPase [Qin 2006]; MNK [Qin 2006]; Menkes disease protein [Krajacic 2006]; ATP7A [Niciu 2006, Linz 2008, Llanos 2008, Schlief 2006, La Fontaine 2010, White 2009, Ibricevic 2010]; ATP7B [Linz 2008, Llanos 2008, La Fontaine 2010, Ibricevic 2010, Miyayama 2010]; Menkes copper-transporting ATPase [Schlief 2006]; copper-transporting P-type ATPase [La Fontaine 2010]; Cu-transporting P-type ATPase [La Fontaine 2010]; ATP7A and ATP7B are members of the P1B-subfamily of the P-type ATPases [La Fontaine 2010]; copper-transporting ATPase [White 2009]; copper transporting P-type ATPase [Ibricevic 2010]; ATP-dependent copper transporter 7beta [Miyayama 2010]; copper transporting ATPase [Miyayama 2010]
Protein in Arabidopsis thaliana: studied in [Shikanai 2003, Binder 2010]; PAA2 (B9DFX7), PAA1 (Q9SZC9) [Abdel-Ghany 2005]; HMA5 (Q9SH30) [Kobayashi 2008]; PAA1 (Q9SZC9) [Catty 2011]; PAA2 (B9DFX7) [Tapken 2012]
Names used in Arabidopsis thaliana: PAA1 [Shikanai 2003, Abdel-Ghany 2005, Catty 2011]; copper-transporting ATPase PAA1 [Abdel-Ghany 2005]; copper-transporting P-type ATPase [Abdel-Ghany 2005, Binder 2010]; Paa1 P-type ATPase [Abdel-Ghany 2005]; PAA2 [Abdel-Ghany 2005]; Paa2 P-type ATPase [Abdel-Ghany 2005]; Cu-transporting P1B-1-type ATPase [Kobayashi 2008]; HMA5 [Kobayashi 2008]; moe (HMA5 belongs to a large family of genes encoding P1B-type cation-transporting ATPases) [Kobayashi 2008]; RAN1 (response to antagonist 1) [Binder 2010]; copper-transporting ATPase [Catty 2011]; Cu(I)-ATPase [Catty 2011]; PAA2/HMA8 [Tapken 2012]
Protein in Rattus norvegicus: studied in [Saito 1999, Jain 2015]; Atp7a (P70705) [DAmico 2005]; Atp7b (Q64535) [Tsay 2004]; Atp7a (P70705) (18-day old embryos) [Schlief 2006]; gene ATP7A, three splicing variants [Collins 2009]
Names used in Rattus norvegicus: ATP7A [DAmico 2005, Schlief 2006, Collins 2009]; Menkes protein [DAmico 2005]; MNK [DAmico 2005]; ATP7B [Tsay 2004, Jain 2015]; copper-transporting ATPase [Tsay 2004]; Menkes copper-transporting ATPase [Schlief 2006]; copper ATPase [Collins 2009]
Protein in Saccharomyces cerevisiae: studied in [Veldhuis 2009a, Morin 2009]; gene CCC2 [Luoma 2010]; CCC2 (P38995) [Valverde 2011]
Names used in Saccharomyces cerevisiae: Ccc2 [Veldhuis 2009a, Morin 2009, Luoma 2010, Valverde 2011]; copper-ATPase [Veldhuis 2009a]; Cu-ATPase [Veldhuis 2009a]; copper ATPase [Morin 2009]; the enzyme belongs to the P-type ATPases [Morin 2009]; copper transporter [Luoma 2010]; copper-transporting ATPase [Valverde 2011]; Cu(I)-ATPase [Valverde 2011]

References:
[Saito 1999] Saito, T.; Okabe, M.; Hosokawa, T.; Kurasaki, M.; Hata, A.; Endo, F.; Nagano, K.; Matsuda, I.; Urakami, K.; Saito, K. Immunohistochemical determination of the Wilson copper-transporting P-type ATPase in the brain tissue of the rat (1999), Neurosci. Lett., 266, 13-16.
[Takeda 1999] Takeda, K.; Ushimaru, M.; Fukushima, Y.; Kawamura, M. Characterization of a P-type copper-stimulated ATPase from mouse liver (1999), J. Membr. Biol., 170, 13-16.
[Quian 1998] Quian, Y.; Tiffany-Castiglioni, E.; Welsh, J.; Harris, E.D. Copper efflux from murine microvascular cells requires expression of the Menkes disease Cu-ATPase (1998), J. Nutr., 128, 1276-1282.
[Shikanai 2003] Shikanai, T.; Mueller-Moule, P.; Munekage, Y.; Niyogi, K.K.; Pilon, M. PAA1, a P-type ATPase of Arabidopsis, functions in copper transport in chloroplasts (2003), Plant Cell, 15, 1333-1346.
[DAmico 2005] DAmico, F.; Skarmoutsou, E.; Sanfilippo, S.; Camakaris, J. Menkes protein localization in rat parotid acinar cells (2005), Acta Histochem., 107, 373-378.
[Tsay 2004] Tsay, M.J.; Fatemi, N.; Narindrasorasak, S.; Forbes, J.R.; Sarkar, B. Identification of the "missing domain" of the rat copper-transporting ATPase, atp7b: insight into the structural and metal binding characteristics of its N-terminal copper-binding domain (2004), Biochim. Biophys. Acta, 1688, 78-85.
[Qin 2006] Qin, Z.; Itoh, S.; Jeney, V.; Ushio-Fukai, M.; Fukai, T. Essential role for the Menkes ATPase in activation of extracellular superoxide dismutase: implication for vascular oxidative stress (2006), FASEB J., 20, 334-336.
[Krajacic 2006] Krajacic, P.; Qian, Y.; Hahn, P.; Dentchev, T.; Lukinova, N.; Dunaief, J.L. Retinal localization and copper-dependent relocalization of the Wilson and Menkes disease proteins (2006), Invest. Ophthalmol. Vis. Sci., 47, 3129-3134.
[Niciu 2006] Niciu, M.J.; Ma, X.; El Meskini, R.; Ronnett, G.V.; Mains, R.E.; Eipper, B.A. Developmental changes in the expression of ATP7A during a critical period in postnatal neurodevelopment (2006), Neuroscience, 139, 947-964.
[Abdel-Ghany 2005] Abdel-Ghany, S.E.; Müller-Moule, P.; Niyogi, K.K.; Pilon, M.; Shikanai, T. Two P-type ATPases are required for copper delivery in Arabidopsis thaliana chloroplaszs (2005), Plant Cell, 17, 1233-1251.
[Linz 2008] Linz, R.; Barnes, N.L.; Zimnicka, A.M.; Kaplan, J.H.; Eipper, B.; Lutsenko, S. Intracellular targeting of copper-transporting ATPase ATP7A in a normal and ATP7b-/- kidney (2008), Am. J. Physiol. Renal Physiol., 294, F53-F61.
[Llanos 2008] Llanos, R.M.; Michalczyk, A.A.; Freestone, D.J.; Currie, S.; Linder, M.C.; Ackland, M.L.; Mercer, J.F. Copper transport during lactation in transgenic mice expressing the human ATP7A protein (2008), Biochem. Biophys. Res. Commun., 372, 613-617.
[Schlief 2006] Schlief, M.L.; West, T.; Craig, A.M.; Holtzman, D.M.; Gitlin, J.D. Role of the Menkes copper-transporting ATPase in NMDA receptor-mediated neuronal toxicity (2006), Proc. Natl. Acad. Sci. USA, 103, 14919-14924.
[Veldhuis 2009a] Veldhuis, N.A.; Gaeth, A.P.; Pearson, R.B.; Gabriel, K.; Camakaris, J. The multi-layered regulation of copper translocating P-type ATPases (2009), Biometals, 22, 177-190.
[Kobayashi 2008] Kobayashi, Y.; Kuroda, K.; Kimura, K.; Southron-Francis, J.L.; Furuzawa, A.; Kimura, K.; Iuchi, S.; Kobayashi, M.; Taylor, G.J.; Koyama, H. Amino acid polymorphisms in strictly conserved domains of a P-type ATPase HMA5 are involved in the mechanism of copper tolerance variation in Arabidopsis (2008), Plant Physiol., 148, 969-980.
[Collins 2009] Collins, J.F.; Hua, P.; Lu, Y.; Ranganathan, P.N. Alternative splicing of the Menkes copper Atpase (Atp7a) transcript in the rat intestinal epithelium (2009), Am. J. Physiol. Gastrointest. Liver Physiol., 297, G695-G707.
[Morin 2009] Morin, I.; Gudin, S.; Mintz, E.; Cuillel, M. Dissecting the role of the N-terminal metal-binding domains in activating the yeast copper ATPase in vivo (2009), FEBS J., 276, 4483-4495.
[Luoma 2010] Luoma, L.M.; Deeb, T.M.; Macintyre, G.; Cox, D.W. Functional analysis of mutations in the ATP loop of the Wilson disease copper transporter, ATP7B (2010), Hum. Mutat., 31, 569-577.
[La Fontaine 2010] La Fontaine, S.; Ackland, M.L.; Mercer, J.F. Mammalian copper-transporting P-type ATPases, ATP7A and ATP7B: emerging roles (2010), Int. J. Biochem. Cell Biol., 42, 206-209.
[White 2009] White, C.; Lee, J.; Kambe, T.; Fritsche, K.; Petris, M.J. A role for the ATP7A copper-transporting ATPase in macrophage bactericidal activity (2009), J. Biol. Chem., 284, 33949-33956.
[Ibricevic 2010] Ibricevic, A.; Brody, S.L.; Youngs, W.J.; Cannon, C.L. ATP7B detoxifies silver in ciliated airway epithelial cells (2010), Toxicol. Appl. Pharmacol., 243, 315-322.
[Miyayama 2010] Miyayama, T.; Hiraoka, D.; Kawaji, F.; Nakamura, E.; Suzuki, N.; Ogra, Y. Roles of COMM-domain-containing 1 in stability and recruitment of the copper-transporting ATPase in a mouse hepatoma cell line (2010), Biochem. J., 429, 53-61.
[Binder 2010] Binder, B.M.; Rodriguez, F.I.; Bleecker, A.B. The copper transporter RAN1 is essential for biogenesis of ethylene receptors in Arabidopsis (2010), J. Biol. Chem., 285, 37263-37270.
[Catty 2011] Catty, P.; Boutigny, S.; Miras, R.; Joyard, J.; Rolland, N.; Seigneurin-Berny, D. Biochemical characterization of AtHMA6/PAA1, a chloroplast envelope Cu(I)-ATPase (2011), J. Biol. Chem., 286, 36188-36197.
[Valverde 2011] Valverde, R.H.; Britto-Borges, T.; Lowe, J.; Einicker-Lamas, M.; Mintz, E.; Cuillel, M.; Vieyra, A. Two serine residues control sequential steps during catalysis of the yeast copper ATPase through different mechanisms that involve kinase-mediated phosphorylations (2011), J. Biol. Chem., 286, 6879-6889.
[Tapken 2012] Tapken, W.; Ravet, K.; Pilon, M. Plastocyanin controls the stabilization of the thylakoid Cu-transporting P-type ATPase PAA2/HMA8 in response to low copper in Arabidopsis (2012), J. Biol. Chem., 287, 18544-18550.
[Jain 2015] Jain, S.; Farias, G.G.; Bonifacino, J.S. Polarized sorting of the copper transporter ATP7B in neurons mediated by recognition of a dileucine signal by AP-1 (2015), Mol. Biol. Cell, 26, 218-228.